Larocque2014 - Metabolic reconstruction of Clostridium difficile pathogenic strain 630 (iMLTC806cdf) (BioModels MODEL1409240004): Fatty acid degradation
Organism: Clostridioides difficile 630
7 reactions.

1. butanoyl-CoA dehydrogenase (FAD) (ID_400), EC 1.3.8.1
   FAD + butanoyl-CoA <=> FADH2 + crotonoyl-CoA  (cytosol)

2. enoyl-CoA hydratase (ID_325), EC 4.2.1.17, 4.2.1.55
   (S)-3-hydroxybutanoyl-CoA <=> H2O + crotonyl-CoA  (cytosol)

3. 3-hydroxyacyl-CoA dehydrogenase (ID_390), EC 1.1.1.35
   NAD+ + (S)-3-hydroxybutanoyl-CoA <=> NADH + H+ + acetoacetyl-CoA  (cytosol)

4. acetyl-CoA C-acetyltransferase (ID_481), EC 2.3.1.9
   CoA + acetoacetyl-CoA <=> 2 acetyl-CoA  (cytosol)

5. Beta-Oxidation of Palmitoyl-CoA (ID_60), EC 4.2.1.17
   7 CoA + 7 H2O + 7 NAD+ + long-chain acyl-CoA + 7 FADH2 => 8 acetyl-CoA + 7 NADH + 7 H+ + 7 FAD  (cytosol)

6. (S)-3-Hydroxybutanoyl-CoA 3-epimerase (ID_409), EC 5.1.2.3
   (S)-3-hydroxybutanoyl-CoA <=> (R)-3-Hydroxybutanoyl-CoA  (cytosol)

7. acyl-CoA hydrolase (ID_471), EC 3.1.2.20
   H2O + (R)-3-Hydroxybutanoyl-CoA => CoA + H+ + (R)-3-hydroxybutanoate  (cytosol)